Caption: NMP degradative pathway by enzymes encoded in the nmpABCDEF gene cluster of Alicycliphilus sp. strain BQ1. Enzymatic activities proposed for the proteins encoded by the nmpA-nmpB, nmpC, and nmpF genes are indicated; the nmpD and nmpE genes encode a hypothetical protein and a putative PucR family transcriptional regulator, respectively. Based on protein sequence comparison, a demethylation reaction for the AAO encoded by the nmpC gene that transforms γ-N-methylaminobutyric acid into GABA and a putative GABA-AT activity required for GABA transformation to SSA are shown (dashed arrows). However, experimental data support the possibility that a deamination reaction directly transforming γ-N-methylaminobutyric acid into SSA is the most probable activity for NMPC (solid arrows).
Paper: Novel Metabolic Pathway for N-Methylpyrrolidone Degradation in Alicycliphilus sp. Strain BQ1. Claudia Julieta Solís-González, et al. Appl Environ Microbiol. 2018 Jan 1;84(1):e02136-17. PMC5734037, F5
Pathway figure: NMP degradative pathway by enzymes encoded in the nmpABCDEF gene cluster of Alicycliphilus sp
